MNXR205083: reaction in the MetaNetX namespace

Reaction: pentadecanoyl-CoA + sn-glycerol 3-phosphate = 1-Pentadecanoyl-Glycero-3-Phosphate + CoA
Mass and charge balanced.
Compounds:
- pentadecanoyl-CoA (MNXM1370960; chebi:74309), C36H60N7O17P3S, charge -4, SMILES CCCCCCCCCCCCCCC(=O)SCCNC(=O)CCNC(=O)[C@H](O)C(C)(C)COP(=O)([O-])OP(=O)([O-])OC[C@H]1O[C@@H](N2C=NC3=C2N=CN=C3N)[C@H](O)[C@@H]1OP(=O)([O-])[O-]
- sn-glycerol 3-phosphate (MNXM66; chebi:57597), C3H7O6P, charge -2, SMILES O=P([O-])([O-])OC[C@H](O)CO
- 1-Pentadecanoyl-Glycero-3-Phosphate (MNXM1560515; vmhM:M00498), C18H35O7P, charge -2, SMILES CCCCCCCCCCCCCCC(=O)OCC(O)COP(=O)([O-])[O-]
- CoA (MNXM727276; chebi:57287), C21H32N7O16P3S, charge -4, SMILES CC(C)(COP(=O)([O-])OP(=O)([O-])OC[C@H]1O[C@@H](N2C=NC3=C2N=CN=C3N)[C@H](O)[C@@H]1OP(=O)([O-])[O-])[C@@H](O)C(=O)NCCC(=O)NCCS

The same reaction in each source database:
- VMH HMR_0492: pentadecanoyl Coenzyme A + Glycerol 3-phosphate => Coenzyme A + 1-Pentadecanoyl-Glycero-3-Phosphate
